L-methionine(in) + H(+)(out) = L-methionine(out) + H(+)(in)
Rhea reaction RHEA:73267

Left side:
- L-methionine [L-methionine zwitterion] (inside): CHEBI:57844; formula C5H11NO2S, charge 0; SMILES CSCC[C@H]([NH3+])C(=O)[O-]
- H(+) [hydron] (outside): CHEBI:15378; formula H, charge 1; SMILES [H+]
Right side:
- L-methionine [L-methionine zwitterion] (outside): CHEBI:57844; formula C5H11NO2S, charge 0; SMILES CSCC[C@H]([NH3+])C(=O)[O-]
- H(+) [hydron] (inside): CHEBI:15378; formula H, charge 1; SMILES [H+]
Reaction SMILES (left to right): CSCC[C@H]([NH3+])C(=O)[O-].[H+]>>CSCC[C@H]([NH3+])C(=O)[O-].[H+]
Status: approved, transport across a membrane, chemically balanced.
Cross-references: EcoCyc RXN0-7050; MetaCyc RXN0-7050

Enzymes curated in Swiss-Prot (1 proteins, 1 organisms):
- Escherichia coli (strain K12): yjeH, L-methionine/branched-chain amino acid exporter YjeH (P39277; physiological direction left-to-right; experimental; PMID:26319875)

Literature: PMID:26319875
